N-acetyl-alpha-neuraminosyl-(2->3)-beta-D-galactosyl-(1->3)-N-acetyl-beta-D-glucosaminyl-(1->3)-beta-D-galactosyl-(1->4)-beta-D-glucosyl-(1<->1')-N-acyl-sphing-4-enine + CMP-N-acetyl-beta-neuraminate = N-acetyl-alpha-neuraminosyl-(2->3)-beta-D-galactosyl-(1->3)-[N-acetyl-alpha-neuraminosyl-(2->6)]-N-acetyl-beta-D-glucosaminyl-(1->3)-beta-D-galactosyl-(1->4)-beta-D-glucosyl-(1<->1')-N-acyl-sphing-4-enine + CMP + H(+)
Rhea reaction RHEA:47884

Left side:
- N-acetyl-alpha-neuraminosyl-(2->3)-beta-D-galactosyl-(1->3)-N-acetyl-beta-D-glucosaminyl-(1->3)-beta-D-galactosyl-(1->4)-beta-D-glucosyl-(1<->1')-N-acyl-sphing-4-enine [α-Neu5Ac-(2→3)-β-D-Gal-(1→3)-β-D-GlcNAc-(1→3)-β-D-Gal-(1→4)-β-D-Glc-(1↔1')-Cer(1−)]: CHEBI:88073; formula C56H95N3O31R, charge -1; SMILES *C(=O)N[C@@H](CO[C@@H]1O[C@H](CO)[C@@H](O[C@@H]2O[C@H](CO)[C@H](O)[C@H](O[C@@H]3O[C@H](CO)[C@@H](O)[C@H](O[C@@H]4O[C@H](CO)[C@H](O)[C@H](O[C@]5(C(=O)[O-])C[C@H](O)[C@@H](NC(C)=O)[C@H]([C@H](O)[C@H](O)CO)O5)[C@H]4O)[C@H]3NC(C)=O)[C@H]2O)[C@H](O)[C@H]1O)[C@H](O)/C=C/CCCCCCCCCCCCC
- CMP-N-acetyl-beta-neuraminate [CMP-N-acetyl-β-neuraminate(2−)]: CHEBI:57812; formula C20H29N4O16P, charge -2; SMILES CC(=O)N[C@H]1[C@H]([C@H](O)[C@H](O)CO)O[C@](OP(=O)([O-])OC[C@H]2O[C@@H](n3ccc(N)nc3=O)[C@H](O)[C@@H]2O)(C(=O)[O-])C[C@@H]1O
Right side:
- N-acetyl-alpha-neuraminosyl-(2->3)-beta-D-galactosyl-(1->3)-[N-acetyl-alpha-neuraminosyl-(2->6)]-N-acetyl-beta-D-glucosaminyl-(1->3)-beta-D-galactosyl-(1->4)-beta-D-glucosyl-(1<->1')-N-acyl-sphing-4-enine [α-Neu5Ac-(2→3)-β-D-Gal-(1→3)-[α-Neu5Ac-(2→6)]-β-D-GlcNAc-(1→3)-β-D-Gal-(1→4)-β-D-Glc-(1↔1')-Cer(2−)]: CHEBI:88079; formula C67H111N4O39R, charge -2; SMILES *C(=O)N[C@@H](CO[C@@H]1O[C@H](CO)[C@@H](O[C@@H]2O[C@H](CO)[C@H](O)[C@H](O[C@@H]3O[C@H](CO[C@]4(C(=O)[O-])C[C@H](O)[C@@H](NC(C)=O)[C@H]([C@H](O)[C@H](O)CO)O4)[C@@H](O)[C@H](O[C@@H]4O[C@H](CO)[C@H](O)[C@H](O[C@]5(C(=O)[O-])C[C@H](O)[C@@H](NC(C)=O)[C@H]([C@H](O)[C@H](O)CO)O5)[C@H]4O)[C@H]3NC(C)=O)[C@H]2O)[C@H](O)[C@H]1O)[C@H](O)/C=C/CCCCCCCCCCCCC
- CMP [cytidine 5'-monophosphate(2−)]: CHEBI:60377; formula C9H12N3O8P, charge -2; SMILES Nc1ccn([C@@H]2O[C@H](COP(=O)([O-])[O-])[C@@H](O)[C@H]2O)c(=O)n1
- H(+) [hydron]: CHEBI:15378; formula H, charge 1; SMILES [H+]
Reaction SMILES (left to right): *C(=O)N[C@@H](CO[C@@H]1O[C@H](CO)[C@@H](O[C@@H]2O[C@H](CO)[C@H](O)[C@H](O[C@@H]3O[C@H](CO)[C@@H](O)[C@H](O[C@@H]4O[C@H](CO)[C@H](O)[C@H](O[C@]5(C(=O)[O-])C[C@H](O)[C@@H](NC(C)=O)[C@]([H])([C@H](O)[C@H](O)CO)O5)[C@H]4O)[C@H]3NC(C)=O)[C@H]2O)[C@H](O)[C@H]1O)[C@H](O)/C=C/CCCCCCCCCCCCC.[H][C@@]1([C@H](O)[C@H](O)CO)O[C@](OP(=O)([O-])OC[C@H]2O[C@@H](N3C=CC(N)=NC3=O)[C@H](O)[C@@H]2O)(C(=O)[O-])C[C@H](O)[C@H]1NC(C)=O>>*C(=O)N[C@@H](CO[C@@H]1O[C@H](CO)[C@@H](O[C@@H]2O[C@H](CO)[C@H](O)[C@H](O[C@@H]3O[C@H](CO[C@]4(C(=O)[O-])C[C@H](O)[C@@H](NC(C)=O)[C@]([H])([C@H](O)[C@H](O)CO)O4)[C@@H](O)[C@H](O[C@@H]4O[C@H](CO)[C@H](O)[C@H](O[C@]5(C(=O)[O-])C[C@H](O)[C@@H](NC(C)=O)[C@]([H])([C@H](O)[C@H](O)CO)O5)[C@H]4O)[C@H]3NC(C)=O)[C@H]2O)[C@H](O)[C@H]1O)[C@H](O)/C=C/CCCCCCCCCCCCC.NC1=NC(=O)N([C@@H]2O[C@H](COP(=O)([O-])[O-])[C@@H](O)[C@H]2O)C=C1.[H+]
Status: approved, chemically balanced.

Enzymes curated in Swiss-Prot (5 proteins, 3 organisms):
- Homo sapiens (Human): ST6GALNAC6, Alpha-N-acetylgalactosaminide alpha-2,6-sialyltransferase 6 (Q969X2; physiological direction left-to-right; experimental; PMID:12668675, PMID:17123352); ST6GALNAC5, Alpha-N-acetylgalactosaminide alpha-2,6-sialyltransferase 5 (Q9BVH7; physiological direction left-to-right; experimental; PMID:12668675)
- Bos taurus (Bovine): ST6GALNAC6, Alpha-N-acetylgalactosaminide alpha-2,6-sialyltransferase 6 (Q08E15; physiological direction left-to-right; by similarity)
- Mus musculus (Mouse): St6galnac6, Alpha-N-acetylgalactosaminide alpha-2,6-sialyltransferase 6 (Q9JM95; physiological direction left-to-right; by similarity); St6galnac5, Alpha-N-acetylgalactosaminide alpha-2,6-sialyltransferase 5 (Q9QYJ1; physiological direction left-to-right; by similarity)

Literature: PMID:17123352, PMID:12668675
